OptFlux repository model iCyj826: Propanoate metabolism
Organism: an organism that the file does not name
4 reactions and 5 genes.
The model file names no subsystems; reactions are grouped by the subsystem or pathway that their identifiers have in BiGG, VMH, KEGG or MetaCyc, so a group may be only a fragment of its pathway.

- NAD + 2-Hydroxybutyrate <=> NADH + H+ + 2-Oxobutyrate in the cytosol. 2-Hydroxybutyrate:NAD+ oxidoreductase (EC 1.1.1.27), encoded by Cyan7822_4413.
- CoA + 2-Oxobutyrate <=> Formate + Propionyl-CoA in the cytosol. Acetyl-CoA:formate C-acetyltransferase (EC 2.3.1.54), encoded by Cyan7822_2196 or Cyan7822_3117.
- ATP + Propionate <=> ADP + Propionyl phosphate in the cytosol. ATP:acetate phosphotransferase (EC 2.7.2.1), encoded by Cyan7822_5235.
- Glycerone-phosphate => H+ + Phosphate + 2-Oxopropanal in the cytosol. Glycerone-phosphate phospho-lyase (EC 4.2.3.3), encoded by Cyan7822_5660.

Genes: Cyan7822_4413, Cyan7822_5235, Cyan7822_2196, Cyan7822_3117, Cyan7822_5660